Pathway figure: Cellular signaling cross-talk between different cardiac cell populations: an insight into the role of exosomes in the heart diseases and therapy
Paper: Cellular signaling cross-talk between different cardiac cell populations: an insight into the role of exosomes in the heart diseases and therapy. Binh Yen Nguyen, et al. Am J Physiol Heart Circ Physiol. 2021 Apr 1;320(4):H1213-H1234. PMC8260388, F6
Text mining of the figure suggests these Homo sapiens genes: VEGFA, VEGFB, VEGFC, VEGFD, PGF, FGF1, FGF2, FGF3, FGF4, FGF5, FGF6, FGF7, FGF8, FGF9, FGF10, FGF11, FGF12, FGF13, FGF14, FGF16, FGF17, FGF18, FGF19, FGF20, FGF21, FGF22, FGF23, MIR21, MIRLET7E, MIR143, MIR222, HSPB6, MIR146A

Caption: Exosome-mediated signaling involved in angiogenic signaling pathways. Under physiological conditions (A), cardiomyocytes and telocytes release exosomes containing various miRNAs and bioactive molecules that promote proangiogenic signaling. Similarly, exosomes derived from cardiomyocytes subjected to hypoxic conditions or glucose deprivation (B) contain various miRNAs that increase proangiogenic signaling pathways to stimulate endothelial cells to increase angiogenesis. In contrast, exosomes derived from cardiomyocytes subjected to pressure overload or type 2 diabetes (C) typically contain miR-300c and miR-320, which promote the antiangiogenic pathway. D: similarly, in peripartum cardiomyopathy, endothelial cell-derived exosomes can induce endothelial cells to downregulate several components of the proangiogenic signaling pathway, leading to impaired angiogenesis. VEGF, vascular endothelial growth factor; FGF, fibroblast growth factor; NO, nitric oxide.
